Organism: Homo sapiens

Regulation collected from pathway and interaction resources:
1. EGFR (Epidermal growth factor receptor) acts on [this gene product] [HINT, HPRD, IntAct, Lit-BM-17, PhosphoPoint; PMID 24658140, 25402006, 10187783, 31980649]
2. ERBB2 (Receptor tyrosine-protein kinase erbB-2) acts on [this gene product] [DOMINO, PhosphoPoint, SPIKE; PMID 16273093]
3. AR (Androgen receptor) regulates transcription of [this gene product] [HTRIdb; PMID 20610535]

Intercellular roles and location: intracellular

Target: SH2D3A
Identifier: Q9BRG2
Protein name: SH2 domain-containing protein 3A